Organism: Homo sapiens
Source: CORUM
Cell line: adrenal NCI H295 cells
Purification: coimmunoprecipitation; cosedimentation through density gradient; mass spectrometry studies of complexes
Reference: PMID 21930695

Subunits (4):
- TIMM50 (translocase of inner mitochondrial membrane 50): Mitochondrial import inner membrane translocase subunit TIM50
- HSD3B2 (hydroxy-delta-5-steroid dehydrogenase, 3 beta- and steroid delta-isomerase 2): 3 beta-hydroxysteroid dehydrogenase/Delta 5-->4-isomerase type 2
- TOMM22 (translocase of outer mitochondrial membrane 22): Mitochondrial import receptor subunit TOM22 homolog
- TIMM23 (translocase of inner mitochondrial membrane 23): Mitochondrial import inner membrane translocase subunit Tim23

Complex: HSD3B2-TIMM23-TIMM50-TOMM22 complex
Inner mitochondrial translocase Tim50 interacts with 3beta-hydroxysteroid dehydrogenase type 2 to regulate adrenal and gonadal steroidogenesis. Through mass spectrometry and Western blotting of mitochondrial complexes and density gradient ultracentrifugation, it was shown that that 3betaHSD2 formed a transient association with the translocases Tim50 and Tom22 and with Tim23. This association occurred primarily through the interaction of Tim50 with the N terminus of 3betaHSD2 and contributed to enzymatic activity. 3betaHSD2 catalyzes the conversion of pregnenolone to progesterone and dehydroepiandrostenedione to androstenedione. Alterations in this pathway can have deleterious effects, including sexual development impairment, spontaneous abortion, and breast cancer.
Synonyms: TIM23-TOM22-TIM50-3betaHSD2 complex
Functions: mitochondrial inner membrane; regulation of steroid biosynthetic process
